TLR9
Class: catalytic receptor
Family: Toll-like receptor family
Genes: human TLR9; mouse Tlr9; rat Tlr9

Ligands:
Approved drug: hydroxychloroquine (antagonist; pIC50 7.1; human; PMID 24342772)
agatolimod (agonist; human; PMID 16922592)
cobitolimod (agonist; human; PMID 31630153)
lefitolimod (agonist; pEC50 7.0; human; PMID 25577571)
nelitolimod (agonist; human; PMID 27799536)
tilsotolimod (agonist; human; PMID 33116588, 29956749)
compound 41 [PMID: 42484069] (antagonist; pIC50 7.1; human; PMID 42484069)